# Carbonic anhydrase 1 (CA1, UniProt P00915)

Organism: Homo sapiens
Cofactors: Zinc (II) ion
EC: 4.2.1.1

## Reactions catalysed
Water + Carbon dioxide => Hydrogen carbonate + Hydrogen Ion

## Function
Reversible hydration of carbon dioxide. Can hydrates cyanamide to urea.